Olfr850 (MGI:MGI:3030684)
GO-CAM causal activity model. Organism: Mus musculus.

Annotated activities:
- Or7g31 acts causally upstream of or within G protein-coupled receptor signaling pathway [sequence alignment: PMID 14611657]
- Or7g31 acts causally upstream of or within sensory perception of smell [sequence alignment: PMID 14611657]
- Or7g31 has olfactory receptor activity [sequence alignment: PMID 14611657]
Other statements:
- Or7g31 (located in membrane) [sequence alignment: PMID 14611657]